GLD1 (SGD:S000006313)
GO-CAM causal activity model. Organism: Saccharomyces cerevisiae S288C.

Annotated activities:
- GLD1 acts causally upstream of or within EGAD pathway [mutant phenotype: PMID 31368600]
- GLD1 acts in protein-containing complex localization (ends in endosome membrane; primary input Dsc E3 ubiquitin ligase complex) [mutant phenotype: PMID 29355480]
- GLD1 acts in protein-containing complex localization (ends in trans-Golgi network membrane; primary input Dsc E3 ubiquitin ligase complex) [mutant phenotype: PMID 29355480]
- GLD1 has no recorded molecular function [no data found: GO_REF:0000015]
Other statements:
- GLD1 (active in endosome) [direct assay: PMID 29355480]
- GLD1 (active in trans-Golgi network) [direct assay: PMID 29355480]
- GLD1 (located in Golgi membrane) [match to sequence model: PMID 29355480]
- GLD1 (located in endoplasmic reticulum) [high throughput direct assay: PMID 26928762]
- GLD1 (located in endosome membrane) [match to sequence model: PMID 29355480]
- GLD1 (part of CPX-1190) [direct assay: PMID 29355480]
- GLD1 (part of Dsc E3 ubiquitin ligase complex) [direct assay: PMID 29355480]